Pathway figure: circSETD3 Contributes to Acquired Resistance to Gefitinib in Non-Small-Cell Lung Cancer by Targeting the miR-520h/ABCG2 Pathway
Paper: circSETD3 Contributes to Acquired Resistance to Gefitinib in Non-Small-Cell Lung Cancer by Targeting the miR-520h/ABCG2 Pathway. Yutang Huang, et al. Mol Ther Nucleic Acids. 2020 Sep 4;21:885-899. PMC7452060
Automatic matches of the figure's words to Homo sapiens gene names (unchecked): SRSF1, SETD3, MIR520H, ABCG2

Caption: Figure.
